Pathway figure: Central role of AP convertase in complement activation
Paper: PMC3460238
Candidate Homo sapiens genes, from OCR of the figure and alias matching: CD46, C3, CP, CD55, MBP, CD59
